Organism: Homo sapiens

Subunits
Transcription factor RelB (RELB, UniProt Q01201). NF-kappa-B is a pleiotropic transcription factor which is present in almost all cell types and is involved in many biological processed such as inflammation, immunity, differentiation, cell growth, tumorigenesis and apoptosis. NF-kappa-B is a homo- or heterodimeric complex formed by the Rel-like domain-containing proteins RELA/p65, RELB, NFKB1/p105, NFKB1/p50, REL and NFKB2/p52. The dimers bind at kappa-B sites in the DNA of their target genes and the individual dimers have distinct preferences for different kappa-B sites that they can bind with distinguishable affinity and specificity. Different dimer combinations act as transcriptional activators or repressors, respectively. NF-kappa-B is controlled by various mechanisms of post-translational modification and subcellular compartmentalization as well as by interactions with other cofactors or corepressors. NF-kappa-B complexes are held in the cytoplasm in an inactive state complexed with members of the NF-kappa-B inhibitor (I-kappa-B) family. In a conventional activation pathway, I-kappa-B is phosphorylated by I-kappa-B kinases (IKKs) in response to different activators, subsequently degraded thus liberating the active NF-kappa-B complex which translocates to the nucleus. NF-kappa-B heterodimeric RelB-p50 and RelB-p52 complexes are transcriptional activators. RELB neither associates with DNA nor with RELA/p65 or REL. Stimulates promoter activity in the presence of NFKB2/p49. As a member of the NUPR1/RELB/IER3 survival pathway, may provide pancreatic ductal adenocarcinoma with remarkable resistance to cell stress, such as starvation or gemcitabine treatment. Regulates the circadian clock by repressing the transcriptional activator activity of the CLOCK-ARNTL/BMAL1 heterodimer in a CRY1/CRY2 independent manner. Increased repression of the heterodimer is seen in the presence of NFKB2/p52.
Transcriptional repressor protein YY1 (YY1, UniProt P25490). Multifunctional transcription factor that exhibits positive and negative control on a large number of cellular and viral genes by binding to sites overlapping the transcription start site. Binds to the consensus sequence 5'-CCGCCATNTT-3'; some genes have been shown to contain a longer binding motif allowing enhanced binding; the initial CG dinucleotide can be methylated greatly reducing the binding affinity. The effect on transcription regulation is depending upon the context in which it binds and diverse mechanisms of action include direct activation or repression, indirect activation or repression via cofactor recruitment, or activation or repression by disruption of binding sites or conformational DNA changes. Its activity is regulated by transcription factors and cytoplasmic proteins that have been shown to abrogate or completely inhibit YY1-mediated activation or repression. For example, it acts as a repressor in absence of adenovirus E1A protein but as an activator in its presence. Acts synergistically with the SMAD1 and SMAD4 in bone morphogenetic protein (BMP)-mediated cardiac-specific gene expression (PubMed:15329343). Binds to SMAD binding elements (SBEs) (5'-GTCT/AGAC-3') within BMP response element (BMPRE) of cardiac activating regions. May play an important role in development and differentiation. Proposed to recruit the PRC2/EED-EZH2 complex to target genes that are transcriptional repressed. Involved in DNA repair. In vitro, binds to DNA recombination intermediate structures (Holliday junctions).

Enzyme or complex: hs4 enhancer complex (slow migrating complex)